Curated chemical-gene interactions, Comparative Toxicogenomics Database
Organism: Homo sapiens

The compound results in decreased phosphorylation of protein:
- MAPK1, MAPK3 (PMID 22084396)

The compound results in increased expression of protein:
- BCL2L11 (PMID 22084396)

The compound results in increased expression of protein alternative form:
- BCL2L11 (PMID 22084396)

The compound results in decreased expression of protein:
- CCND1 (PMID 22084396)

The compound results in increased cleavage of protein:
- PARP1 (PMID 22084396)

Interactions in context:
- [2-(1H-indazol-4-yl)-6-(4-methanesulfonylpiperazin-1-ylmethyl)-4-morpholin-4-ylthieno(3,2-d)pyrimidine co-treated with the compound] results in decreased phosphorylation of BCL2L11 protein alternative form (PMID 22084396)
- 2-(1H-indazol-4-yl)-6-(4-methanesulfonylpiperazin-1-ylmethyl)-4-morpholin-4-ylthieno(3,2-d)pyrimidine promotes the reaction [the compound results in increased expression of BCL2L11 protein] (PMID 22084396)
- 2-(1H-indazol-4-yl)-6-(4-methanesulfonylpiperazin-1-ylmethyl)-4-morpholin-4-ylthieno(3,2-d)pyrimidine promotes the reaction [the compound results in increased expression of BCL2L11 protein alternative form] (PMID 22084396)
- the compound promotes the reaction [2-(1H-indazol-4-yl)-6-(4-methanesulfonylpiperazin-1-ylmethyl)-4-morpholin-4-ylthieno(3,2-d)pyrimidine results in increased expression of BCL2L11 protein alternative form] (PMID 22084396)
- 2-(1H-indazol-4-yl)-6-(4-methanesulfonylpiperazin-1-ylmethyl)-4-morpholin-4-ylthieno(3,2-d)pyrimidine promotes the reaction [BRAF protein mutant form results in increased susceptibility to the compound] (PMID 22084396)
- BRAF protein mutant form results in increased susceptibility to the compound (PMID 22084396)
- 2-(1H-indazol-4-yl)-6-(4-methanesulfonylpiperazin-1-ylmethyl)-4-morpholin-4-ylthieno(3,2-d)pyrimidine promotes the reaction [the compound results in decreased expression of CCND1 protein] (PMID 22084396)
- 2-(1H-indazol-4-yl)-6-(4-methanesulfonylpiperazin-1-ylmethyl)-4-morpholin-4-ylthieno(3,2-d)pyrimidine promotes the reaction [KRAS protein mutant form results in increased susceptibility to the compound] (PMID 22084396)
- the compound promotes the reaction [KRAS protein mutant form results in increased susceptibility to 2-(1H-indazol-4-yl)-6-(4-methanesulfonylpiperazin-1-ylmethyl)-4-morpholin-4-ylthieno(3,2-d)pyrimidine] (PMID 22084396)
- KRAS protein mutant form results in increased susceptibility to the compound (PMID 22084396)
- NRAS protein mutant form results in increased susceptibility to the compound (PMID 22084396)
- 2-(1H-indazol-4-yl)-6-(4-methanesulfonylpiperazin-1-ylmethyl)-4-morpholin-4-ylthieno(3,2-d)pyrimidine promotes the reaction [the compound results in increased cleavage of PARP1 protein] (PMID 22084396)
- the compound promotes the reaction [2-(1H-indazol-4-yl)-6-(4-methanesulfonylpiperazin-1-ylmethyl)-4-morpholin-4-ylthieno(3,2-d)pyrimidine results in increased cleavage of PARP1 protein] (PMID 22084396)
- the compound promotes the reaction [2-(1H-indazol-4-yl)-6-(4-methanesulfonylpiperazin-1-ylmethyl)-4-morpholin-4-ylthieno(3,2-d)pyrimidine results in decreased phosphorylation of RPS6 protein] (PMID 22084396)

Effects on cell and tissue processes:
- the compound results in increased activation of cysteine-type endopeptidase activity involved in apoptotic process, in Hepatocytes, Cells, Cultured (PMID 29655783)

Compound: cobimetinib (MeSH C574276)
